MNXR201691: reaction in the MetaNetX namespace

Reaction: PMF (MNXM01) [side 1] + creatinine (MNXM728946) [side 2] = PMF (MNXM01) [side 2] + creatinine (MNXM728946) [side 1]
Mass and charge balanced. Transport between compartments.

The same reaction in each source database:
- Rhea 72183: creatinine(in) + H(+)(out) = creatinine(out) + H(+)(in)
